Organism: Escherichia coli K-12 MG1655
General function: ATP binding

## Gene Ontology
Function: ATP binding; cytoplasm

Protein: Protein PhoH (phoH, b1020, UniProt P0A9K1)